Pathway figure: Overcoming Anxiety Disorder by Probiotic Lactiplantibacillus plantarum LZU-J-TSL6 through Regulating Intestinal Homeostasis
Paper: Overcoming Anxiety Disorder by Probiotic Lactiplantibacillus plantarum LZU-J-TSL6 through Regulating Intestinal Homeostasis. Guanlan Liu, et al. Foods. 2022 Nov;11(22):3596. PMC9689226, F8
Possible Homo sapiens genes, matched automatically to the figure's text: APELA, APLN, C3, C5, GAL, GRPR, NMU, MLN, NPFF, NPY, NTS, HCRT, OXT, SST, TAC3, MLNR, OXTR, TACR2, TACR3, UTS2, AVP, PMCH, LHB, UTS2R, PRLHR, FSHR, TSHR, TRH, LPA, PTAFR, TRHR, CRH, GIP, GHRH, GCG, PTH, SCT, VIP, CALCR, SCTR, LEP, PRL, TRPV1, NR3C1, LEPR

Caption: Prediction of metabolic pathway in mice before and after intervention with LZU-J-TSL6. The KEGG metabolic pathway analysis diagram–metabolic pathway of neuroactive ligand-receptor interaction.
